MNXR149008: glutathione--CoA-glutathione transhydrogenase

Reaction: glutathione + S-sulfo-L-cysteine = sulfate + S-Glutathionyl-L-cysteine
Not balanced or not checked.
Compounds:
- glutathione (MNXM490899; chebi:57925), C10H16N3O6S, charge -1, SMILES [NH3+][C@@H](CCC(=O)N[C@@H](CS)C(=O)NCC(=O)[O-])C(=O)[O-]
- S-sulfo-L-cysteine (MNXM732924; chebi:62225), C3H6NO5S2, charge -1, SMILES [NH3+][C@@H](CSS(=O)(=O)[O-])C(=O)[O-]
- sulfate (MNXM58; chebi:16189), O4S, charge -2, SMILES O=S(=O)([O-])[O-]
- S-Glutathionyl-L-cysteine (MNXM5925; chebi:8959), C13H22N4O8S2, charge 0, SMILES N[C@@H](CCC(=O)N[C@@H](CSSC[C@H](N)C(=O)O)C(=O)NCC(=O)O)C(=O)O
EC numbers: 1.8.4.3 (glutathione--CoA-glutathione transhydrogenase)

The same reaction in each source database:
- KEGG R04860: S-Glutathionyl-L-cysteine + Sulfate <=> S-Sulfo-L-cysteine + Glutathione
- ModelSEED rxn39473: Sulfate + S-Glutathionyl-L-cysteine = GSH + L-Selenocysteine
